FBA1 enzyme module reactions in Escherichia coli
Subsystem of Haiman2020 Functional enzyme states in the E.coli glycolytic proteome metabolic model (BioModels MODEL2012150003), a genome-scale metabolic model of Escherichia coli. It holds 4 reactions and 1 gene.

- E_FBA1 + D-Fructose-1-6-bisphosphate <-> E_FBA1_c_fdp in the cytosol. FBA11, encoded by b2925.
- E_FBA1_c_fdp <-> E_FBA1_c_dhap_g3p in the cytosol. FBA13, encoded by b2925.
- E_FBA1_c_dhap_g3p <-> E_FBA1_c_dhap + Glyceraldehyde 3-phosphate in the cytosol. FBA14, encoded by b2925.
- E_FBA1_c_dhap <-> Dihydroxyacetone-phosphate + E_FBA1 in the cytosol. FBA12, encoded by b2925.